Target: CSF2RA+CSF2RB
Organism: Homo sapiens
Identifier: complex of P15509_P32927

Regulation collected from pathway and interaction resources:
- CSF2 (Granulocyte-macrophage colony-stimulating factor) activates CSF2RA+CSF2RB [CellChatDB, DLRP, Guide2Pharma, HPMR, ICELLNET, SIGNOR; PMID 10572088, 1702217, 2645577, 2828352, 8278375, 8910448, 9211889, 18692472, 9680354]
- JAK2 (Tyrosine-protein kinase JAK2) activates CSF2RA+CSF2RB [SIGNOR; PMID 19436055, 8977526]

Intercellular roles and location: cell surface, extracellular, plasma membrane, plasma membrane transmembrane, receptor, transmembrane